SAPPA-mediated Akt activation and survival signaling
Holo-APP and G-protein-mediated signaling are required for sAPPα-induced activation of the Akt survival pathway. N Milosch, et al. Cell Death Dis. 2014 Aug;5(8):e1391. PMC4454324, F8

Hypothetical model of sAPPα-mediated Akt activation and survival signaling. In the anti-amyloid processing pathway, APP is cleaved by α-secretase generating sAPPα that can activate induction of the PI3K/Akt survival pathway. This activation depends on the presence of holo-APP and its intracellular G-protein interaction motif, coupling sAPPα to G-protein-dependent induction of PI3K/Akt and downstream suppression of GSK3β, thereby preventing apoptosis. CTD: APP C-terminal domain

Possible Homo sapiens genes, matched automatically to the figure's text: PIK3R6, PIK3CG, PIK3CA, PIK3CD, PIK3R5, AKT3, AKT1, PIK3CB, AKT2, PIK3R3, PIK3R4
